S-Sulfanylglutathione (cpd17456) in ModelSEED biochemistry

formula C10H16N3O6S2, charge -1; SMILES [NH3+][C@@H](CCC(=O)N[C@@H](CSS)C(=O)NCC(=O)[O-])C(=O)[O-]; InChIKey QBOLVLBSUGJHGB-WDSKDSINSA-M

Synonyms: (2S)-2-azaniumyl-4-{[(1R)-1-[(carboxylatomethyl)carbamoyl]-2-disulfanylethyl]carbamoyl}butanoate; (2S)-2-azaniumyl-5-({(2R)-1-[(carboxylatomethyl)amino]-3-disulfanyl-1-oxopropan-2-yl}amino)-5-oxopentanoate; GSSH; Glutathione hydrodisulfide; glutathione persulfide; glutathione-sulfide

KEGG C17267; MetaCyc CPD-11281; ChEBI 58905

Formed in:
- glutathione-sulfite + Reduced-ferredoxins <=> S-Sulfanylglutathione + Oxidized-ferredoxins (rxn20667)
- H2S + GS3G => 2 H+ + 2 S-Sulfanylglutathione (rxn21156)
- GSH + H2S2O3 => Sulfite + S-Sulfanylglutathione (rxn40668)
- GSH + H+ + H2S + ETR-Quinones <=> S-Sulfanylglutathione + ETR-Quinols (rxn41556, EC 1.8.5.8)
- H2S => GSH + S-Sulfanylglutathione (rxn43316)
- GSH + H+ + H2S + a_quinone <=> S-Sulfanylglutathione + a quinol (rxn53835)
- GSH + H+ + H2S + Ubidecarenone => S-Sulfanylglutathione + ubiquinol(10) (rxn55290)
- Oxidized glutathione <=> GSH + S-Sulfanylglutathione (rxn60673)
Consumed in:
- H2O + O2 + S-Sulfanylglutathione => GSH + H+ + Sulfite (rxn14050, EC 1.13.11.18)
- S-Sulfanylglutathione => GSH + S (rxn15776, EC 1.13.11.18)
- 3 H2O + 4 Fe+3 + S-Sulfanylglutathione => GSH + 5 H+ + Sulfite + 4 Fe+2 (rxn27261)
- O2 + S-Sulfanylglutathione => H+ + GSSO2- (rxn41399)
- 2 S-Sulfanylglutathione + Donor-H2 <=> H2S + Acceptor + GS3G (rxn44438)